Left side:
- a 1-O-(1Z-alkenyl)-sn-glycero-3-phosphocholine [1-(Z)-alk-1-enyl-sn-glycero-3-phosphocholine]: CHEBI:77287; formula C10H21NO6PR, charge 0; SMILES */C=C\OC[C@@H](O)COP(=O)([O-])OCC[N+](C)(C)C
- H2O [water]: CHEBI:15377; formula H2O, charge 0; SMILES O
Right side:
- a 1-O-(1Z-alkenyl)-sn-glycero-3-phosphate [1-(Z)-alk-1-enyl-sn-glycero-3-phosphate(2−)]: CHEBI:77283; formula C5H8O6PR, charge -2; SMILES */C=C\OC[C@@H](O)COP(=O)([O-])[O-]
- choline: CHEBI:15354; formula C5H14NO, charge 1; SMILES C[N+](C)(C)CCO
- H(+) [hydron]: CHEBI:15378; formula H, charge 1; SMILES [H+]
Reaction SMILES (left to right): */C=C\OC[C@@H](O)COP(=O)([O-])OCC[N+](C)(C)C.[H]O[H]>>*/C=C\OC[C@@H](O)COP(=O)([O-])[O-].C[N+](C)(C)CCO.[H+]
Status: approved, chemically balanced.

Enzymes curated in Swiss-Prot (4 proteins, 4 organisms):
- Homo sapiens (Human): ENPP2, Autotaxin (Q13822; physiological direction left-to-right; experimental; PMID:12176993)
- Rattus norvegicus (Rat): Enpp2, Autotaxin (Q64610; physiological direction left-to-right; experimental; PMID:12176993)
- Bos taurus (Bovine): ENPP2, Autotaxin (A1A4K5; physiological direction left-to-right; by similarity)
- Mus musculus (Mouse): Enpp2, Autotaxin (Q9R1E6; physiological direction left-to-right; by similarity)

Literature: PMID:12176993

These participants make up RHEA:41588: a 1-O-(1Z-alkenyl)-sn-glycero-3-phosphocholine + H2O = a 1-O-(1Z-alkenyl)-sn-glycero-3-phosphate + choline + H(+)
